7-keto 8-aminopelargonic acid transporter (BIO5, YNR056C, UniProt P53744); also called KAPA transporter

Organism: Saccharomyces cerevisiae S288C
Location: Membrane; Multi-pass membrane protein
General function: Involved in amino acid transmembrane transporter activity
Specific function: Transport into the cell of 7-keto 8-aminopelargonic acid

Pathways
Biotin Biosynthesis (PW002380)

Metabolites
hydron; 8-Amino-7-oxononanoic acid

Gene Ontology
Component: membrane; cell part
Function: transporter activity; transmembrane transporter activity; active transmembrane transporter activity; amine transmembrane transporter activity; amino acid transmembrane transporter activity
Process: amine transport; amino acid transport; transmembrane transport; establishment of localization; transport

References
PMID 10333520, PMID 9169873, PMID 16847258